Curated chemical-gene interactions, Comparative Toxicogenomics Database
Organism: Oncorhynchus mykiss

The compound results in increased expression of mRNA:
- NRAMP-ALPHA, SLC11A2 (PMID 22893023)

Interactions in context:
- [Cadmium Chloride co-treated with the compound] results in increased expression of HSP70A mRNA (PMID 21371606)
- [Cadmium Chloride co-treated with the compound] results in increased expression of MT1X mRNA (PMID 21371606)
- the compound affects the reaction [[Cadmium Chloride co-treated with the compound] results in increased expression of MT1X mRNA] (PMID 21371606)
- [Cadmium Chloride co-treated with the compound] results in increased expression of MTB mRNA (PMID 21371606)
- the compound affects the reaction [[Cadmium Chloride co-treated with the compound] results in increased expression of MTB mRNA] (PMID 21371606)

Compound: Iron, Dietary (MeSH D019266)
